Curated chemical-gene interactions, Comparative Toxicogenomics Database
Organism: Rattus norvegicus

The compound results in decreased localization of protein:
- Cdh2, Gja1, Tjp1 (PMID 15082077)

Compound: zardaverine (MeSH C066436)
